One subsystem of yeast-GEM, a genome-scale metabolic model of Saccharomyces cerevisiae S288C, version 9.1.1: 17 reactions and 25 genes.

1. 5-aminolevulinate synthase, EC 2.3.1.37
   H+ + L-glycine + succinyl-CoA -> 5-aminolevulinate + CO2 + CoA  (mitochondrion)
   Genes: HEM1 [YDR232W]

2. porphobilinogen synthase, EC 4.2.1.24
   2 5-aminolevulinate -> H+ + 2 H2O + porphobilinogen  (cytoplasm)
   Genes: HEM2 [YGL040C]

3. hydroxymethylbilane synthase, EC 2.5.1.61
   H2O + 4 porphobilinogen -> 4 ammonium + preuroporphyrinogen  (cytoplasm)
   Genes: HEM3 [YDL205C]

4. uroporphyrinogen-III synthase, EC 4.2.1.75
   preuroporphyrinogen -> H2O + uroporphyrinogen III  (cytoplasm)
   Genes: HEM4 [YOR278W]

5. uroporphyrinogen decarboxylase (uroporphyrinogen III), EC 4.1.1.37
   4 H+ + uroporphyrinogen III -> 4 CO2 + coproporphyrinogen III  (cytoplasm)
   Genes: HEM12 [YDR047W]

6. coproporphyrinogen oxidase (O2 required), EC 1.3.3.3
   coproporphyrinogen III + 2 H+ + oxygen -> 2 CO2 + 2 H2O + protoporphyrinogen  (cytoplasm)
   Genes: HEM13 [YDR044W]

7. uroporphyrinogen methyltransferase, EC 2.1.1.107
   2 S-adenosyl-L-methionine + uroporphyrinogen III -> H+ + precorrin-2 + 2 S-adenosyl-L-homocysteine  (cytoplasm)
   Genes: MET1 [YKR069W]

8. sirohydrochlorin dehydrogenase, EC 1.3.1.76, 4.99.1.4
   NAD + precorrin-2 -> 2 H+ + NADH + sirohydrochlorin  (cytoplasm)
   Genes: MET8 [YBR213W]
   Evidence: PMID 11980703
   Note: model.S(601,765) curated (PR #222)

9. sirohydrochlorin ferrochetalase, EC 1.3.1.76, 4.99.1.4
   iron(2+) + sirohydrochlorin -> 2 H+ + siroheme  (cytoplasm)
   Genes: MET8 [YBR213W]
   Evidence: PMID 11980703
   Note: model.S(601,766) curated (PR #222)

10. protoporphyrinogen oxidase, EC 1.3.3.4
   3 oxygen + 2 protoporphyrinogen -> 6 H2O + 2 protoporphyrin  (mitochondrion)
   Genes: HEM14 [YER014W]

11. ferrochelatase, EC 4.99.1.1
   iron(2+) + protoporphyrin -> ferroheme b + 2 H+  (mitochondrion)
   Genes: HEM15 [YOR176W]

12. Heme O synthase, EC 2.5.1.-
   farnesyl diphosphate + ferroheme b + H2O -> diphosphate + heme o  (mitochondrion)
   Genes: COX10 [YPL172C]
   Evidence: PMID 11788607

13. heme O monooxygenase, EC 1.18.1.6
   heme o + NADH + oxygen -> H2O + heme a + NAD  (mitochondrion)
   Genes: COX15 [YER141W] or (ARH1 [YDR376W] and YAH1 [YPL252C])
   Evidence: PMID 11788607

14. Cytochrome c apocytochrome-c-lyase, EC 4.4.1.17, 4.4.1.-
   Cytochrome c <-> ferroheme b + Apocytochrome c  (mitochondrion)
   Genes: CYC3 [YAL039C] or CYT2 [YKL087C]
   Note: added after new annotation (PR #142) | MetaNetX ID curated (PR #220)

15. Fe(II):oxygen oxidoreductase; Fe2+:oxygen oxidoreductase, EC 1.16.3.1
   4 H+ + 4 iron(2+) + oxygen <-> 2 H2O + 4 iron(3+)  (mitochondrion)
   Genes: YFH1 [YDL120W]
   Note: added after new annotation (PR #142)

16. Fe(II):NADP+ oxidoreductase, EC 1.16.1.7
   NADPH [cytoplasm] + 2 iron(3+) [extracellular] <-> H+ [cytoplasm] + 2 iron(2+) [cytoplasm] + NADP(+) [cytoplasm]
   Genes: FRE8 [YLR047C] or FRE2 [YKL220C] or FRE1 [YLR214W] or FRE4 [YNR060W] or FRE7 [YOL152W] or FRE3 [YOR381W] or FRE5 [YOR384W]
   Note: added after new annotation (PR #142)

17. Fe(II):NADP+ oxidoreductase, EC 1.16.1.7
   NADPH [cytoplasm] + 2 iron(3+) [vacuole] <-> H+ [cytoplasm] + 2 iron(2+) [cytoplasm] + NADP(+) [cytoplasm]
   Genes: FRE6 [YLL051C]
   Note: added after new annotation (PR #142)

Subsystem: Porphyrin and chlorophyll metabolism